Regulon: ykkC-yxkD regulon
Species: Rhizobium etli CFN 42
Database: RegPrecise 3
Biological process: Multidrug resistance
Regulator family: RF00442
Regulog: ykkC-yxkD - Rhizobiales
Regulator type: RNA regulatory element
Size: 7 genes in 1 operons
Method: comparative genomics reconstruction; positions are relative to the first gene's start codon

Regulated operons:
Operon uctB-uctP-uctA-amt3-amt4-ucaA-ucaB
  Element: CTGAGTTGGTGGCTA... at -187 (score 88.1)
  uctB (RHE_PE00123): Urea carboxylase-related ABC transporter, periplasmic substrate-binding protein
  uctP (RHE_PE00122): Urea carboxylase-related ABC transporter, permease protein
  uctA (RHE_PE00121): Urea carboxylase-related ABC transporter, ATPase protein
  amt3 (RHE_PE00120): Urea carboxylase-related aminomethyltransferase (EC 2.1.2.10)
  amt4 (RHE_PE00119): Urea carboxylase-related aminomethyltransferase (EC 2.1.2.10)
  ucaA (RHE_PE00118): Urea carboxylase (EC 6.3.4.6) # [Carbamoyl-phosphate synthase large chain (EC 6.3.5.5), ATP binding domain/Biotin carboxylase (EC 6.3.4.14)/Allophanate hydrolase 2 subunit 2 (EC 3.5.1.54)/Allophanate hydrolase 2 subunit 1 (EC 3.5.1.54)/Biotin carboxyl ...
  ucaB (RHE_PE00117): Allophanate hydrolase (EC 3.5.1.54)
